A drug

## Properties
* Formula: C80H113ClN18O13. (C2H4O2)2
* Exact mass: 1688.8846
* Mol weight: 1690.42

## Efficacy
* Gonadotropin-releasing hormone receptor antagonist

## Targets
* GNRHR

## Pathways of the targets
* Neuroactive ligand-receptor interaction (hsa04080)
* GnRH signaling pathway (hsa04912)

This drug is Ganirelix acetate (JAN/USAN).
KEGG drug D04302
Also called: Ganirest (TN)

## Classification
* Anatomical Therapeutic Chemical (ATC) classification > H SYSTEMIC HORMONAL PREPARATIONS, EXCL. SEX HORMONES AND INSULINS > H01 PITUITARY AND HYPOTHALAMIC HORMONES AND ANALOGUES > H01C HYPOTHALAMIC HORMONES > H01CC Anti-gonadotropin-releasing hormones > H01CC01 Ganirelix
* USP drug classification > Hormonal Agents, Suppressant (Pituitary) > Ganirelix
* USP drug classification > Infertility Agents > Ganirelix
* Therapeutic category of drugs in Japan > 2  Agents affecting individual organs > 24  Hormones > 249  Miscellaneous > 2499  Others
* Target-based classification of drugs > G Protein-coupled receptors > Rhodopsin family > Gonadotropin-releasing hormone > GNRHR
* New drug approvals in the USA [br08319.html] > New molecular entities and new therapeutic biological products
* New drug approvals in Europe [br08329.html] > European public assessment reports (EPAR) authorised medicine
* New drug approvals in Japan [br08318.html] > Drugs with new active ingredients
* New drug approvals in the USA, Europe and Japan [br08328.html] > Approval dates by FDA, EMA and PMDA

## Comment
* pituitary hormone-release inhibiting peptide
* Therapeutic category: 2499
* ATC code: H01CC01
* Chemical structure group: DG00504
* Product (DG00504): D04302<JP/US>

## Cross-references
* CAS: 129311-55-3
* PubChem: 47206232
* LigandBox: D04302
